resuscitation-promoting factor RpfD
KEGG ortholog K21690
Symbol: rpfD

## Functional classification
  KEGG Orthology (KO) > Not Included in Pathway or Brite > Unclassified: metabolism > Glycan metabolism

## Genes in model organisms
  Mycobacterium tuberculosis H37Rv: rpfD

## Cross-references
  CAZy: GH23

## References
  Mukamolova GV et al. A family of autocrine growth factors in Mycobacterium tuberculosis. Mol Microbiol 46:623-35 (2002) PMID:12410821
